MLNR: innate immunity interactions
Curated in InnateDB. Organism: Homo sapiens.

GPRASP1 interacts with MLNR (physical association). pull down, PMID 15452121